Relations of Homo sapiens WDR59 in Comparative Toxicogenomics Database, through Pathway Commons
This database curates links between chemicals and genes. Its gene-to-gene pairs are inferred by rule, often only because both genes are linked to the same chemical, so the cited papers may not show a direct effect.

WDR59 has its expression controlled by INS [PMID 28628672]; NOG [PMID 27188386].
WDR59 is affected by 3-isobutyl-1-methyl-7H-xanthine [PMID 28628672]; 4,4'-sulfonyldiphenol [PMID 28628672]; Arsenic [PMID 25304211]; CGP 52608 [PMID 28238834]; FR900359 [PMID 37730182]; Resveratrol [PMID 23557933]; all-trans-retinoic acid [PMID 33167477]; benzo[a]pyrene [PMID 27901495]; bisphenol A [PMID 28628672]; bisphenol F [PMID 28628672]; caffeine [PMID 35688186]; carbamazepine [PMID 25979313]; cisplatin [PMID 27392435, 27594783]; copper(II) sulfate [PMID 19549813]; dexamethasone [PMID 28628672]; dorsomorphin [PMID 27188386]; ethyl methanesulfonate [PMID 23649840]; formaldehyde [PMID 23649840]; indometacin [PMID 28628672]; menadione [PMID 20044591]; mercury dichloride [PMID 27188386]; methotrexate [PMID 17400583]; phenylmercury acetate [PMID 26272509, 27188386]; thimerosal [PMID 27188386]; trichostatin A [PMID 24935251].
WDR59 is affected by tunicamycin [PMID 29453283]; uranium atom [PMID 15672453]; valproic acid [PMID 26272509, 27188386]; vorinostat [PMID 27188386].
WDR59 is in a complex with RORA.